Curated chemical-gene interactions, Comparative Toxicogenomics Database
Organism: Mus musculus

Interactions in context:
- FR900359 inhibits the reaction [the compound promotes the reaction [Glucose results in increased secretion of INS1 protein]] (PMID 37217659)
- the compound promotes the reaction [Glucose results in increased secretion of INS1 protein] (PMID 37217659)

Compound: TUG-469 (MeSH C000589451)
